Target: SLC35F5
Organism: Homo sapiens
Identifier: Q8WV83
Protein name: Solute carrier family 35 member F5

Regulation collected from pathway and interaction resources:
AR (Androgen receptor) regulates transcription of SLC35F5 [HTRIdb; PMID 20610535]

Intercellular roles and location: receptor, transmembrane